Curated chemical-gene interactions, Comparative Toxicogenomics Database
Organism: Rattus norvegicus

The compound results in decreased activity of protein:
- Cyp1a1, Cyp1a2, Cyp2b1, Cyp2c11, Cyp2e1 (PMID 27432241)
- Hsd11b2 (PMID 19786001)

The compound results in increased expression of protein:
- Acox1 (PMID 20652869)

Compound: di-n-propylphthalate (MeSH C106479)
